Organism: Pseudomonas aeruginosa PAO1
Location: Cytoplasmic Membrane

Protein: conserved hypothetical protein (PA1548); also called fixS